Reaction: FADH2 + CO2 + H(+) + chondrochloren B = FAD + 1'-carboxy-chondrochloren B
Mass and charge balanced.

The same reaction in each source database:
- MetaCyc: 1'-carboxy-chondrochloren B + FAD + 2 H+ => chondrochloren B + CO2 + FADH2
- Rhea: 1'-carboxy-chondrochloren B + FAD + 2 H(+) = chondrochloren B + FADH2 + CO2
- ModelSEED: FAD + H+ + 1'-carboxy-chondrochloren B = CO2 + FADH2 + chondrochloren B

Names: 1'-carboxy-chondrochloren decarboxylase
EC numbers: 4.1.1.129 (1'-carboxy-chondrochloren decarboxylase); 4.1.1.M3
Source identifiers: MetaCyc RXN-17064, Rhea 81495, ModelSEED rxn44320
MetaNetX MNXR120628
